ctsba (ZFIN:ZDB-GENE-040426-2650)
Organism: Danio rerio
Type: Gene Ontology causal activity model

Annotated activities:
- ctsba acts causally upstream of or within epiboly [PMID 26893345]
- ctsba acts causally upstream of or within fin regeneration [PMID 22278371]
- ctsba acts causally upstream of or within convergent extension [PMID 26893345]
- ctsba acts causally upstream of or within dorsal/ventral pattern formation [PMID 26893345]